Chronic binding of antagonist to N-methyl-D-aspartate receptors (NMDARs) during brain development induces impairment of learning and memory abilities
Adverse outcome pathway 13, AOP-Wiki. Short name: Binding of antagonist to NMDARs impairs cognition
OECD status: WPHA/WNT Endorsed

Abstract:
It is well documented and accepted that learning and memory processes rely on physiological functioning of the glutamate receptor N-methyl-D-aspartate (NMDAR). Both animal and human studies investigating NMDA itself, experiments with NMDAR antagonists and mutant mice lacking NMDAR subunits strongly support this statement (Rezvani, 2006). Activation of NMDARs results in long-term potentiation (LTP), which is related to increased synaptic strength, plasticity and memory formation in the hippocampus (Johnston et al., 2009). LTP induced by activation of NMDA receptors has been found to be elevated in the developing rodent brain compared to the mature brain, partially due to 'developmental switch' of the NMDAR 2A and 2B subunits (Johnston et al., 2009). Activation of the NMDAR also enhances brain derived neurotrophic factor (BDNF) release, which promotes neuronal survival, differentiation and synaptogenesis (Tyler et al., 2002; Johnston et al., 2009). Consequently, the blockage of NMDAR by chemical substances during synaptogenesis disrupts neuronal network formation resulting in the impairment of learning and memory processes (Toscano and Guilarte, 2005). This AOP is relevant to developmental neurotoxicity (DNT). The molecular initiating event (MIE) is described as the chronic binding of antagonist to NMDAR in neurons during synaptogenesis (development) in hippocampus (one of the critical brain structures for learning and memory formation). One of the chemicals that blocks NMDAR after chronic exposure is lead (Pb2+), a well-known developmental neurotoxicant.

Events in order:
1. Molecular initiating event: Binding of antagonist, NMDA receptors [molecular level]
2. Key event: Inhibition, NMDARs [molecular level]
3. Key event: Decreased, Calcium influx [cellular level]
4. Key event: Reduced levels of BDNF [molecular level]
5. Key event: Aberrant, Dendritic morphology [cellular level]
6. Key event: Reduced, Presynaptic release of glutamate [molecular level]
7. Key event: Increase, Cell injury/death [cellular level]
8. Key event: Decrease of synaptogenesis [cellular level]
9. Key event: Decrease of neuronal network function [organ level]
10. Adverse outcome: Impairment, Learning and memory [individual level]

Causal links:
- Binding of antagonist, NMDA receptors -> Inhibition, NMDARs (adjacent, evidence high)
- Inhibition, NMDARs -> Decreased, Calcium influx (adjacent, evidence moderate)
- Decreased, Calcium influx -> Reduced levels of BDNF (adjacent, evidence low, quantitative understanding low)
- Reduced levels of BDNF -> Aberrant, Dendritic morphology (adjacent, evidence high, quantitative understanding low)
- Reduced levels of BDNF -> Reduced, Presynaptic release of glutamate (adjacent, evidence low, quantitative understanding low)
- Reduced levels of BDNF -> Increase, Cell injury/death (adjacent, evidence low)
- Increase, Cell injury/death -> Decrease of synaptogenesis (adjacent, evidence low)
- Aberrant, Dendritic morphology -> Decrease of synaptogenesis (adjacent, evidence low)
- Reduced, Presynaptic release of glutamate -> Decrease of synaptogenesis (adjacent, evidence low)
- Decrease of synaptogenesis -> Decrease of neuronal network function (adjacent, evidence low)
- Decrease of neuronal network function -> Impairment, Learning and memory (adjacent, evidence low)

Taxa (evidence): human (high), mouse (high), Monkey sp. (high), rat (high)
Life stages: During brain development (high)
Sex: Male (high), Female (high)

Evidence for chemical initiation (Binding of antagonist, NMDA receptors):
Glu and glycine are endogenous agonists that bind to LBD of specific NMDA receptor subunits. In this binding site numerous competitive exogenous antagonists have been identified to cause closure of binding site and inhibition of NMDA receptor (reviewed in Traynelis et al., 2010). Here, are listed some known competitive antagonists for NMDA receptor, some of them are specific to NR1 subunit and some to NR2 subunit:
α-AA, α-aminoadipate;
5,7-DCKA, 5,7-dichlorokynurenic acid;
7-CKA, 7-chlorokynurenic acid;
ACEA-1011, 5-chloro-7-trifluoromethyl-1,4-dihydro-2,3-quinoxalinedione;
ACEA-1021, licostinel;
AP5, 2-amino-5-phosphonopentanoate;
AP7, 2-amino-7-phosphonopentanoate;
CGP-61594, (±)-trans-4-[2-(4-azidophyenyl)acetylamino]-5,7-dichloro-1,2,3,4-tetrahydroquinoline-2-carboxylic acid;
CGP-40116, d-(E)-2-amino-4-methyl-5-phosphono-3-pentenoic acid;
CGP-43487, d-(E)-2-amino-4-methyl-5-phosphono-3-pentenoic acid methyl ester;
CGP-58411, 7-chloro-4-hydroxy-3-phenyl-1H-quinolin-2-one;
CGS-19755, (2R,4S)-4-(phosphonomethyl)piperidine-2-carboxylic acid;
CPP, 4-(3-phosphonopropyl) pizerazine-2-carboxylic acid;
GV150,526A, gavestinel;
GV196,771A, (E)-4,6-dichloro-3-[(2-oxo-1-phenyl-3-pyrrolidinylidene)methyl]-1H-indole-2-carboxylic acid;
L-689,560, 4-trans-2-carboxy-5,7-dichloro-4-phenylaminocarbonylamino-1,2,3,4-tetrahydroquinoline;
L-701,324, 7-chloro-4-hydroxy-3-(3-phenoxy)phenyl-2(1H)-quinolone;
MDL105,519, (E)-3-(2-phenyl-2-carboxyethenyl)-4, 6-dichloro-1H-indole-2-carboxylic acid;
PBPD, (2S,3R)-1-(biphenyl-4-carbonyl)piperazine-2,3-dicarboxylic acid;
PMPA, (R,S)-4-(phosphonomethyl)-piperazine-2-carboxylic acid;
PPDA, (2S,3R)-1-(phenanthren-2-carbonyl)piperazine-2,3-dicarboxylic acid
Besides competitive antagonists, noncompetitive antagonists have also been designed like phenylethanolamine ifenprodil that interacts with the NR2B extracellular amino-terminal domain. It has been suggested that they act by stabilizing an agonist-bound state in which the receptor has a low open probability. Other more potent derivatives of ifenprodil are: α-(4-hydroxyphenyl)-β-methyl-4-(phenylmethyl)-1-piperidine propanol (Ro 25-6981), 1-[2-(4-hydroxy-phenoxy)-ethyl]-4-(4-methyl-benzyl)-piperidin-4-ol (Ro 63-1908), besonprodil (CI-1041), and traxoprodil mesylate (CP-101,606). Ethanol has been proposed to be a noncompetitive antagonist of NMDA receptors, binding to NR2 subunit (Nagy, 2008). Inhibition of NMDA receptor function by ethanol and interactions between ethanol and the noncompetitive NMDA receptor antagonist ifenprodil have been examined in neocortical neurons from rat and human embryonic kidney (HEK) 293 cells expressing recombinant NMDA receptors (Lovinger, 1995). Recently, a structural model has been suggested that predicts the presence of four sites of ethanol action on the NMDA receptor, each containing four pairs of positions in the NR1/NR2 subunits (reviewed in Chandrasekar, 2013). Some other antagonists can become trapped in the pore of the NMDA receptor after channel closure and these antagonists are called uncompetitive or trapping blockers. The most well studied NMDA receptor uncompetitive antagonists are Mg2+, polyamines, phencyclidine, ketamine, MK-801, memantine, amantadine, pentamidine, 9-tetrahydroaminoacridine, dextromethorphan, and its metabolite dextrorphan. MK-801 has been shown to prevent toluene-induced alterations in pattern-elicited visual-evoked potentials in vivo, suggesting the possibility that the binding site of toluene might be common with the one of MK-801 (Bale et al., 2007). However, another study suggests that toluene interference with the NMDA receptor might not be exclusively because of the binding to the channel pore (Smothers and Woodward, 2007) but it may involve some other binding sites. Lead (Pb2+) is considered a voltage independent antagonist of NMDA receptors and it is believed that possibly shares the same binding site with Zn2+ (reviewed in Neal and Guilarte, 2010; Traynelis et al., 2010). However, studies done in recombinant NR2A- and NR2B- containing NMDA receptors with mutated Zn2+ binding sites exhibit that additional structural elements, different from those important for Zn2+ binding are involved in Pb2+ binding site (reviewed in Neal and Guilarte, 2010). Similarly, there are contradicting experimental evidence and disagreement about Pb2+'s role as competitive or non-competitive antagonist (Neal and Guilarte, 2010). Pb2+ -induced inhibition of NMDAR during synaptogenesis in hippocampal neurons altered synaptic NMDAR composition, resulting in a decrease in NR2A-containing NMDARs at the established synapses (Neal et al., 2011).

Regulatory relevance (Impairment, Learning and memory):
A prime example of impairments in learning and memory as the adverse outcome for regulatory action is developmental lead exposure and IQ function in children (Bellinger, 2012). Most methods are well established in the published literature and many have been engaged to evaluate the effects of developmental thyroid disruption. The US EPA and OECD Developmental Neurotoxicity (DNT) Guidelines (OCSPP 870.6300 or OECD TG 426) as well as OECD TG 443 (OECD, 2018) both require testing of learning and memory (USEPA, 1998; OECD, 2007) advising to use the following tests passive avoidance, delayed-matching-to-position for the adult rat and for the infant rat, olfactory conditioning, Morris water maze, Biel or Cincinnati maze, radial arm maze, T-maze, and acquisition and retention of schedule-controlled behavior. These DNT Guidelines have been deemed valid to identify developmental neurotoxicity and adverse neurodevelopmental outcomes (Makris et al., 2009).
Also, in the frame of the OECD GD 43 (2008) on reproductive toxicity, learning and memory testing may have potential to be applied in the context of developmental neurotoxicity studies. However, many of the learning and memory tasks used in guideline studies may not readily detect subtle impairments in cognitive function associated with modest degrees of developmental thyroid disruption (Gilbert et al., 2012).

Overall assessment:
The aim of the present AOP is to construct a linear pathway that captures the KEs and KERs that occur after binding of antagonist to NMDA receptor in neurons during development in hippocampus and cortex. All KEs of the AOP are characterised by STRONG essentiality for the AO (learning and memory impairment). Similarly, the biological plausibility in the majority of KERs is rated STRONG as there is extensive mechanistic understanding. However, the empirical support for the present KERs cannot be rated high as in most occasions the KEup and KEdowm of a KER have not been investigated simultaneously under the same experimental protocol.

Domain of applicability:
Life Stage Applicability: This AOP is applicable only for specific period of brain development that is the time of synaptogenesis. This vulnerable period of synaptogenesis appears to happen in different developmental stages across species. For example, in rodents primarily synaptogenesis occurs during the first two weeks after birth. For rhesus monkeys, this period ranges from approximately 115-day gestation up to PND 60. In humans, it starts from the third trimester of pregnancy and continues 2-3 years following birth (Bai et al., 2013). Furthermore, synaptogenesis does not happen in a uniform way in all brain regions and there are important differences between the times of appearance of the main two types of synapses (reviewed in Erecinska et al., 2004). For example, in rat hippocampus excitatory synapses are well established or fully mature within the two first postnatal weeks, whereas inhibitory synapses cannot be found prior to PND 18, after which it increases steadily to reach adult levels at PND 28. In addition, in rat neostriatal neurons the excitatory responses to both cortical and thalamic stimuli can be observed by PND 6, but the long-lasting hyperpolarization and late depolarization is never seen before PND 12.
Taxonomic Applicability: The data used to support the KERs in this AOP derives from experimental studies conducted in rats and mice or cell cultures of similar origin as well as from human epidemiological studies. The majority of the KEs in this AOP seem to be highly conserved across species. It remains to be proved if these KERs of the present AOP are also applicable for other species rather than human, primates, rats and mice.
Sex Applicability: The majority of the studies addressing the KEs and KERs of this AOP were carried out mainly in male laboratory animals. Few studies are available in females and some of them compare the effects between females and males. It appears that this AOP is applicable for both females and males.

Essentiality of the key events:
1) Essentiality of the MIE: binding of antagonist to NMDAR in neurons during synaptogenesis in hippocampus and cortex
The MIE is defined and described above as the binding of antagonist to NMDA receptor in neurons during development in hippocampus and cortex (the critical brain structures for learning and memory formation). Activation of NMDA receptors results in long-term potentiation (LTP), which is related to increased synaptic strength and memory formation in the hippocampus (Johnston et al., 2009). LTP induced by activation of NMDA receptors has been found to be elevated in the developing rodent brain compared to the mature brain, partially due to "developmental switch" of the NMDAR 2A and 2B subunits (Johnston et al., 2009).
Essentiality of MIE (binding of antagonist to NMDAR in neurons during synaptogenesis in hippocampus and cortex) for AO (Impairment of learning and memory) is STRONG: It is well documented that learning and memory processes rely on physiological functioning of NMDA receptors. The essentiality of the MIE has been demonstrated in both animal and human studies investigating NMDA itself, NMDA receptors antagonists and mutant mice lacking NMDA receptor subunits (reviewed in Haberny et al., 2002; Rezvani, 2006 and Granger et al., 2011). NMDA systemically administered in rats, has been shown to potentiate cognitive functions (Rezvani, 2006). There are various studies dealing with specific NMDA receptor subunit gene knock-out leading to a variety of phenotypes. Depending on the endogenous levels of NMDAR subunits, the pattern of their expression and their importance in developmental processes, the loss of a subunit may lead from early embryonic lethality, to mild neurobehavioral impairment up to neuronal disorders that manifest learning and memory deficits (reviewed in Rezvani, 2006 and Granger et al., 2011). Mutant mice lacking NR1 gene have shown perinatal lethality, whereas transgenic mice lacking NR1 subunit in the CA1 region of the hippocampus show both defective LTP and severe deficits in both spatial and nonspatial learning (Shimizu et al., 2000; Tsien et al., 1996). A similar impairment of LTP, long-term depression (LTD), and spatial memory has been seen with CA1-specific NR2B deletion (Brigman et al. 2010). However, LTP has been normal in postnatal forebrain knock-out of NR2A in mice, even though spatial memory has been impaired, probably because of the severe reduction observed in overall excitatory transmission (Shimshek et al., 2006), while the inactivation of the same gene has led to reduced hippocampal LTP and spatial learning (Sakimura et al., 1995). Furthermore, a NR2B transgenic (Tg) line of mice has been developed, in which the NMDA-receptor function has been increased, showing both larger LTP in the hippocampus and superior learning and memory (Tang et al., 1999). Finally, depletion of both NR2A and NR2B in single neurons has shown alteration in synaptic development (Gray et al., 2011). Interestingly, during development, especially during postnatal days (PND) 7-14 in rodents, the central nervous system (CNS) exhibits increased susceptibility to toxic insults that affect NMDA receptors (Haberny et al., 2002). This increased susceptibility has been suggested to be related to the elevated expression of specific NMDA receptor subunits (Miyamoto et al., 2001). Because of the critical role of the NMDA receptor system in brain development, the exposure to antagonists of NMDA receptors can have long-lasting and severe effects (Behar et al., 1999). NMDA-receptor antagonists such as MK-801, ketamine, phencyclidine (PCP) and 2-amino-5-phosphonopentanoate (AP5 or APV) have been extensively used to study the role of NMDA in learning and memory in developing organisms. Both acute and subchronic administration of NMDA-receptor antagonists in several laboratory animals has been shown to impair performance on tasks that seem to depend upon hippocampal functions (reviewed in Rezvani, 2006; Haberny et al., 2002). The developmental neurotoxicity of several agents, including methylmercury, lead, and ethanol is also thought to result from interaction of these substances with the NMDA receptor system (Guilarte, 1997; Guilarte and McGlothan, 1998; Ikonomidou et al., 2000; Kumari and Ticku, 1998; Miyamoto et al., 2001).
Essentiality of MIE (binding of antagonist to NMDAR in neurons during synaptogenesis in hippocampus and cortex for KE (aberrant dendritic morphology) is MODERATE: The cortex-restricted knockout of NR1 causes refinement in dendritic arborisation in cortex and loss of patterning (Iwasato et al., 2000; Lee et al., 2005). Similar alteration in dendritic arbor has also been identified after depletion of both NR2A and NR2B subunits in isolated neurons (Espinosa et al., 2009). Blockade of NMDA receptor with APV has shown decrease of dendritic growth rate in some in vivo experimental approaches (Rajan et al., 1999; Rajan and Cline, 1998). However, other studies have reported increase in dendritic spine number and dendritic branching after chronic APV-treatment both in vivo and in vitro (Rocha and Sur, 1995; McAllister et al., 1996). This discrepancy is possibly attributed to the different developmental expression of NMDA receptor subunits that triggers distinct intracellular signaling pathways linking NMDAR function to different morphological findings.
Essentiality of MIE (binding of antagonist to NMDAR in neurons during synaptogenesis in hippocampus and cortex) for KE (cell death) is STRONG: The essential role of NMDA receptors in survival during early cortical development has been pointed out both in in vitro (Hwang et al., 1999; Yoon et al., 2003) and in vivo rodent studies (Ikonomidou et al., 1999). NMDA receptor deficient mice have revealed the importance of this receptor for neuronal survival during development as an approximately 2-fold increase in developmental cell death has been observed in these transgenic mice, which was caspase-3 and Bax dependent (Adams et al., 2004; Rivero Vaccari et al., 2006).
Essentiality of MIE for KE (decreased neuronal network function) is STRONG: The NMDA receptor is associated with circuit formation and function at the developmental stage of an organism as a number of antagonists of this receptor importantly disrupt the neuronal circuit (Simon et al., 1992). Hence, the nature of evidence for the essentiality of the MIE is High (Strong).
2) Essentiality of the KE (Inhibition of NMDA receptors)
Essentiality of KE (Inhibition of NMDA receptors) for AO (Impairment of learning and memory) is STRONG: The noncompetitive antagonist MK-801 has been shown to induce dose-dependent impairment of learning and memory (Wong et al., 1986) and data on rodent models has been recently reviewed in van der Staay et al. 2011. Learning impairments induced by NMDA receptor blockade using MK-801 have also been reported in nonhuman primates (Ogura and Aigner, 1993). Moreover there are human studies demonstrating that NMDA-receptor inhibition impairs learning and memory processes (reviewed in Rezvani, 2006).
3) Essentiality of the KE (Decreased Calcium influx)
Essentiality of KE (Decreased Calcium influx) for AO (Impairment of learning and memory) is STRONG: In the nervous system, many intracellular responses to modified Ca2+ levels are mediated by calcium/calmodulin-regulated protein kinases (CaMKs), a family of protein kinases that are initially modulated by binding of Ca2+ to CaM and subsequently by protein phosphorylation (Wayman et al., 2008). Multifunctional CaMKs, such as CaMKII and members of CaMK cascade (CaMKK, CaMKI and CaMKIV) are highly abundant in CNS and regulate different protein substrates (Soderling, 1999). Mice with a mutation in the alpha- CaMKII that is abundantly found in the hippocampus have shown spatial learning impairments, whereas some types of non-spatial learning peocesses have not been affected (Silva et al., 1992).
4) Essentiality of KE (Decreased levels of BDNF)
Essentiality of KE (Decreased levels of BDNF) for AO (Impairment of learning and memory) is STRONG: BDNF serves essential functions in the brain development and more specific in synaptic plasticity (Poo, 2001) and is crucial for learning and memory processes (Lu et al., 2008). The action of BDNF signaling on synapses happens within seconds of its release (Kovalchuk et al., 2004) and strengthens LTP processes, a cellular model for learning and memory, via sustained TrkB activation as a result of elevated transcription of BDNF (Kang and Schuman, 1996; Nagappan and Lu, 2005). This positive transcriptional feedback happens through TrkB-mediated CREB activation and increases gene transcription of BDNF (Lu et al., 2008). Furthermore, there are experimental evidence showing that loss of BDNF through transgenic models or pharmacological manipulation leads to impaired LTP (Patterson et al., 1996; Monteggia et al., 2004) and decreased learning and memory (Lu et al., 2008). The important role for BDNF in LTP and learning and memory is suggested from numerous studies in rodents. Hippocampal LTP is impaired in mice lacking BDNF in their neurons, and BDNF enhances LTP in the hippocampus and visual cortex (reviewed in Mattson, 2008). BDNF can also be released from neurons during LTP and possibly recycled and used for LTP maintenance. In learning and memory enhancement studies, it has been found that dietary energy restriction (which enhances synaptic plasticity) increases the production of BDNF and glial cells derived neurotrophic factor (reviewed in Mattson, 2008). In humans, a common single-nucleotide polymorphism in the Bdnf gene results in poor performance on memory tasks and may contribute to the pathogenesis of depression and anxiety disorders (reviewed in Cohen and Greenberg, 2008). Similarly, the transgenic mice with such mutation display defects in learning and memory tasks as well as anxiety-related behaviours (reviewed in Cohen and Greenberg, 2008). BDNF has also been shown to play pivotal role in a variety of learning paradigms in a variety of animal models such as mice, monkeys, zebra finches and chicks (reviewed in Tyler et al., 2002).
5) Essentiality of KE (Cell death)
Essentiality of KE (Cell death) for AO (Impairment of learning and memory) is STRONG: Several experimental studies dealing with postnatal administration of NMDA receptor antagonists such as MK-801, ketamine or ethanol have shown a devastating cell apoptotic degeneration in several brain regions of animals models, resulting in learning deficits (reviewed in Fredriksson and Archer, 2004; Creeley and Olney, 2013). The apoptosis induced in developing brain after exposure to NMDA receptor antagonists is not reversible although the developing brain has plasticity properties that may allow to a certain degree to compensate for neuronal losses. This severe bilaterally symmetrical neuronal losses in both hemispheres that occurs by treatment with NMDA receptor antagonists leads to neurobehavioral disorders including learning and memory deficits (Creeley and Olney, 2013).
6) Essentiality of the KE (Decreased presynaptic release of glutamate)
Essentiality of KE (Decreased presynaptic release of glutamate) for AO (Impairment of learning and memory) is STRONG: Riedel et al. 2003 have reviewed data available that is related to the understanding of the role of glutamate and its different receptor subtypes in learning and memory, focusing mainly in psychopharmacological in vivo studies conducted in rodents and primates. Furthermore, this review has included literature on long-term potentiation (LTP) and long-term depression (LTD), the most commonly used models for studying the cellular mechanisms underlying memory formation in relation to glutamate rather than exploring relevant mechanistic data. Classical conditioning of a tone-shock association (commonly used to study learning and memory) causes a lasting increase in glutamate release in dentate gyrus synaptosomes, whereas blockade of NMDA receptors during learning prevents conditioning and the change in glutamate release (Redini-Del Negro and Laroche, 1993). It is worth mentioning that there are two types of LTP, the NMDA receptor-dependent and the NMDA receptor-independent. The later type of LTP is induced presynaptically and strongly activates presynaptic Ca2+ channels, which results in an increase in cAMP and activation of protein kinase A that is believed to be involved in the long-lasting enhancement of glutamate release from the presynaptic terminal. This type of LTP has been observed at mossy fiber-CA3 synapses in the hippocampus or at parallel fiber-Purkinje cell synapses in the cerebellum (Manabe, 2009).
7) Essentiality of the KE (Aberrant dendritic morphology)
Essentiality of KE (Aberrant dendritic morphology) for AO (Impairment of learning and memory) is STRONG: Spine morphology is considered to be an important morphological unit for establishing learning and memory (Sekino et al., 2007). As dendrites are the postsynaptic site of most synaptic contacts, dendritic development determines the number and pattern of synapses received by each neuron (McAllistair, 2000). Defects induced in dendritic growth are often leading to severe neurodevelopmental disorders such as mental retardation (Purpura, 1975). Thus, the proper growth and arborization of dendrites are crucial for proper functioning of the nervous system. Changes in spine formation have been found to be involved in impairment of learning and memory in live animals (Yang et al. 2009; Roberts et al. 2010). Electrical activity-dependent changes in the number as well as in the size and shape of dendritic spines have been strongly related to some forms of learning (reviewed in Holtmaat and Svoboda, 2009). In mouse, motor cortex learning leads to dendritic spine remodeling associated with the degree of behavioral improvement suggesting a crucial role for structural plasticity during memory formation (Yang et al., 2009 and Fu et al., 2012). Furthermore, accumulating evidence indicates that experience-dependent plasticity of specific circuits in the somatosensory and visual cortex involves structural changes at dendritic spines (Holtmaat and Svoboda, 2009).
8) Essentiality of the KE (Decreased synaptogenesis)
Essentiality of KE (Decreased synaptogenesis) for AO (Impairment of learning and memory) is STRONG: Learning and memory result from plastic events that modify the way neurons communicate with each other (Bear, 1996). Plastic events are considered changes in the structure, distribution and number of synapses and it has been suggested that morphological events like these underlie memory formation (Rusakov et al., 1997; Woolf, 1998; Klintsova and Greenough, 1999). In mutant mice lacking PSD-95, it has been recorded increase of NMDA-dependent LTP, at different frequencies of synaptic stimulation that cause severe impaired spatial learning, without thought affecting the synaptic NMDA receptor currents, subunit expression, localization and synaptic morphology (Migaud et al., 1998). Furthermore, recent genetic screening in human subjects and neurobehavioural studies in transgenic mice have suggested that loss of synaptophysin plays important role in mental retardation and/or learning deficits (Schmitt et al., 2009; Tarpey et al., 2009).
9) Essentiality of the KE (Decreased neuronal network function)
Essentiality of KE (Decreased neuronal network function ) for AO (Impairment of learning and memory) is STRONG: It is well understood and documented that the ability of neurons to communicate with each other is based on neural network formation that relies on functional synapse establishment (Colón-Ramos, 2009). The connectivity and functionality of neural networks depends on where and when synapses are formed. Therefore, the decreased synapse formation during the process of synaptogenesis is detrimental and leads to decrease of neural network formation and function. The neuronal electrical activity dependence on synapse formation and is critical for proper neuronal communication. Alterations in synaptic connectivity lead to refinement of neuronal networks during development (Cline and Haas, 2008). Indeed, knockdown of PSD-95 (postsynaptic protein) blocks the functional and morphological development of glutamatergic synapses (Ehrlich et al., 2007).

Weight of evidence:
The table provides a summary of the biological plausibility and empirical support for each KER described in this AOP based on "Annex 1: Guidance for assessing relative level of confidence in the overall AOP based on rank ordered elements" found in User's Handbook.
More information about the evidence that support these KERs and the relevant literature can be found in each KER description.
The main reason for the overall scoring is that for the majority of KERs, the KEup and KEdown have not been investigated simultaneously in the same study.
KERs WoE | Biological plausibility | Does KEup occurs at lower doses than KEdown? | Does KEup occurs at earlier time points than KE down? | Is there higher incidence of KEup than of KEdown? | Inconsistencies/Uncertainties
NMDARs, Binding of antagonist Directly Leads to NMDARs, Inhibition | Extensive understanding | N/A | Yes | N/A | Limited conflicting data
NMDARs, Inhibition Directly Leads to Calcium influx, Decreased | Extensive understanding | Same dose | Yes | Not investigated | Limited conficting data
Calcium influx, Decreased Indirectly Leads to Release of BDNF, Reduced | Extensive understanding | Not investigated | Not investigated | Not investigated | Limited conficting data
Release of BDNF, Reduced Indirectly Leads to Dendritic morphology, Aberrant | Extensive understanding | Not investigated | Yes | Not investigated | No conflicting data
Release of BDNF, Reduced Indirectly Leads to Cell death, N/A | Extensive understanding | Not investigated | Yes | Not investigated | Limited conficting data
Release of BDNF, Reduced Indirectly Leads to Presynaptic release of glutamate, Reduced | Extensive understanding | Not investigated | Not investigated | Not investigated | Limited conficting data
Cell death, N/A Indirectly Leads to Synaptogenesis, Decreased | Extensive understanding | Not investigated | Yes | Not investigated | Limited conficting data
Dendritic morphology, Aberrant Indirectly Leads to Synaptogenesis, Decreased | Extensive understanding | Not investigated | Not always | Not investigated | No conflicting data
Presynaptic release of glutamate, Reduced Indirectly Leads to Synaptogenesis, Decreased | Extensive understanding | Not investigated | Not investigated | Not investigated | No conflicting data
Synaptogenesis, Decreased Directly Leads to Neuronal network function, Decreased | Extensive understanding | Not investigated | Not investigated | Not investigated | No conflicting data
Neuronal network function, Decreased Indirectly Leads to Learning and memory, Impairment | Scientific understanding is not completely established | Not investigated | Yes | Not investigated | Limited conficting data

Quantitative considerations:
A quantitative structure activity relationship (QSAR) model has been developed based on various molecular parameters that have been calculated for a series of competitive NMDA antagonists with known activity values and these parameters have been applied to make a regression analysis which provides a model that relates the computationally calculated parameters to experimentally determined activity values (Korkut and Varnali, 2003).
Recently, a QSAR model for non- competitive antagonists of NMDA receptor based on a series of 48 substituted MK-801 derivatives has been established (Chtitaa et al., 2015). In this paper, a quantitative model has been proposed and there has also been an attempt to interpret the activity of the compounds relying on the multivariate statistical analyses. By this approach, they have been able to predict the inhibitory activity of a set of new designed compounds (Chtitaa et al., 2015).
2D- and 3D-QSAR models have also been developed to establish the structural requirements for pyrazine and related derivatives for being NR2B selective NMDA receptor antagonists (Zambre et al., 2015).

Potential applications:
Exposure to xenobiotics can potentially affect the nervous system resulting in neurobehavioral alterations and/or neurological clinical symptoms. To assess the neurotoxic properties of compounds, current testing largely relies on neurobehavioural tests in laboratory animals, histopathological analysis, neurochemical and occasionally electrophysiological observations. Throughout the years, a significant number of methods have been developed to assess neurobehaviour in laboratory animals and a comprehensive summary of them can be found in OECD Series on testing and assessment, number 20, Guidance Document for Neurotoxicity Testing (2004). Learning and memory is an important endpoint and a wide variety of tests to assess chemical effects on cognitive functions is available and used for the study of neurotoxicity in adult and young laboratory animals. Some of these tests that allow the appreciation of cognitive function in laboratory animals are: habituation, ethologically based anxiety tests (elevated plus maze test, black and white box test, social interaction test), conditioned taste aversion (CTA), active avoidance, passive avoidance, spatial mazes (Morris water maze, Biel water maze, T-maze), conditional discrimination (simple discrimination, matching to sample), delayed discrimination (delayed matching-to-sample, delayed alternation) and eye-blink conditioning.
The US EPA and OECD Developmental Neurotoxicity (DNT) Guidelines (OCSPP 870.6300 and OECD 426, respectively) require testing of learning and memory. These DNT Guidelines have been used to identify developmental neurotoxicity and adverse neurodevelopmental outcomes (Makris et al., 2009). Also in the scope of the OECD Test Guideline for Combined Repeated Dose Toxicity Study with Reproduction/Developmental Toxicity Screening Test (422) and OECD Test Guideline for Extended One-Generation Reproductive Toxicity Study (443), learning and memory testing may have potential to be applied in the context of DNT studies. These DNT guidelines are based entirely on in vivo experiments, which are costly, time consuming, and unsuitable for testing a larger number of chemicals. For these reasons, there is currently no regulatory request for DNT studies prior to registration of new chemicals and recommendations for DNT testing are only based on certain triggers such as structural similarity with known reproductive toxicants, concerns for endocrine disruption, results from other toxicity studies, and the anticipated use and human exposure patterns. At the same time the published data strongly suggest that environmental chemicals contribute to the observed increase in children neurodevelopmental disorders such as lowered IQ, learning disabilities, attention deficit hyperactivity disorder (ADHD) and, in particular, autism. This highlights the pressing need for standardised alternative methodologies that can more rapidly and cost-effectively screen large numbers of chemicals for their potential to cause cognitive deficit in children.
The present AOP can encourage the development of new in vitro assays test battery and the use of these alternatives to assess NMDAR inhibitors as chemicals with potential to induce impairment of children cognitive function and at the same time reduce the use of in vivo studies. Some of the KEs presented in this AOP have already been identified as endpoints to be measured during the mapping of available in vitro and alternative DNT testing methods by EFSA (Fritsche et al., 2015). In addition, the majority of KEs in this AOP has strong essentiality to induce the AO (impairment of learning and memory) and established indirect relationship with the AO that would allow not only the development of testing methods that address these specific KEs but also the understanding of the relationship between the measured KEs and the AO. The present AOP can potentially provide the basis for development of a mechanistically informed IATA for DNT. The construction of IATA for predicting DNT effects is expected to make use of more than one AOP within an interconnected network in order to take into consideration all possible biological processes that may contribute to impairment of learning and memory in developing organisms. Through this network, common KEs can emerge that should be considered during IATA construction and that may inform also assay development.
Results derived from assays based on the KEs of this AOP can serve to interpret and accept results that derive from non-standard test methods. Omics data from toxicogenomic, transcriptomic, proteomic, and metabolomic studies can be interpreted in a structured way following this AOP as a guide. Finally, this AOP could provide the opportunity to group chemicals using not only chemical properties but also mechanistic information that can later inform data gap filling by read-across.

References:
Adams SM, Rivero Vaccari JC, Corriveau RA. (2004) Pronounced cell death in the absence of NMDA receptors in the developing somatosensory thalamus. J Neurosci. 24: 9441-9450.
Bai X, Twaroski D, Bosnjak ZJ. (2013) Modeling anesthetic developmental neurotoxicity using human stem cells. Semin Cardiothorac Vasc Anesth. 17: 276-287.
Bear MF. (1996) A synaptic basis for memory storage in the cerebral cortex. Proc Natl Acad Sci USA 93: 13453-13459.
Behar TN, Scott CA, Greene CL, Wen X, Smith SV, Maric D, Liu Q-Y, Colton CA, Barker JL. (1999) Glutamate acting at NMDA receptors stimulates embryonic cortical neuronal migration. J Neurosci. 19, 4449–4461.
Brigman JL, Wright T, Talani G, Prasad-Mulcare S, Jinde S, Seabold GK, et al. (2010) Loss of GluN2B-containing NMDA receptors in CA1 hippocampus and cortex impairs long-term depression, reduces dendritic spine density, and disrupts learning. J Neurosci. 30:4590–4600.
Chtitaa S, Larifb M, Ghamalia M, Bouachrinec M, Lakhlifia T. (2015) DFT-based QSAR Studies of MK801 derivatives for non competitive antagonists of NMDA using electronic and topological descriptors. Journal of Taibah University for Science. 9: 143-154.
Cohen S, Greenberg ME. (2008) Communication between the synapse and the nucleus in neuronal development, plasticity and disease. Annu Rev Cell Dev Biol. 24: 183-209.
Colon-Ramos DA. (2009) Synapse formation in developing neural circuits. Current topics in developmental biology 87: 53-79.
Cline H, Haas K. (2008) The regulation of dendritic arbor development and plasticity by glutamatergic synaptic input: a review of the synaptotrophic hypothesis. J Physiol 586: 1509-1517.
Creeley CE, Olney JW. (2013) Drug-Induced Apoptosis: Mechanism by which Alcohol and Many Other Drugs can Disrupt Brain Development. Brain Sci. 3: 1153–1181.
Ehrlich I, Klein M, Rumpel S, Malinow R. (2007) PSD-95 is required for activity-driven synapse stabilization. Proceedings of the National Academy of Sciences of the United States of America 104: 4176-4181.
Erecinska M, Cherian S, Silver IA. (2004) Energy metabolism in mammalian brain during development. Prog Neurobiol. 73: 397-445.
Espinosa JS, Wheeler DG, Tsien RW, Luo L. (2009) Uncoupling dendrite growth and patterning: single-cell knockout analysis of NMDA receptor 2B. Neuron 62:205–217.
Fredriksson A, Archer T. (2004) Neurobehavioural deficits associated with apoptotic neurodegeneration and vulnerability for ADHD. Neurotox Res. 6: 435–456.
Fritsche E, Alm H, Baumann J, Geerts L, Håkansson H, Masjosthusmann S, Witters H. (2015) Literature review on in vitro and alternative Developmental Neurotoxicity (DNT) testing methods. EFSA supporting publication 2015:EN-778. http://www.efsa.europa.eu/en/supporting/pub/778e.
Fu M, Yu X, Lu J, Zuo Y. (2012) Repetitive motor learning induces coordinated formation of clustered dendritic spines in vivo. Nature 483: 92-95.
Granger AJ, Gray JA, Lu W, Nicol RA. (2011) Genetic analysis of neuronal ionotropic glutamate receptors subunits. J Physiol. 589: 4095–4101.
Gray JA, Shi Y, Usui H, During MJ, Sakimura K, Nicoll RA. (2011) Distinct modes of AMPA receptor suppression at developing synapses by GluN2A and GluN2B: single-cell NMDA receptor subunit deletion in vivo. Neuron. 71:1085-101.
Guilarte TR. (1997) Glutamatergic system and developmental lead neurotoxicity. Neurotoxicology 18, 665–672.
Guilarte TR, McGlothan, JL. (1998) Hippocampal NMDA receptor mRNA undergoes subunit-specific changes during developmental lead exposure. Brain Res. 790, 98–107.
Haberny KA, Paule MG, Scallet AC, Sistare FD, Lester DS, Hanig JP, Slikker W Jr. (2002) Ontogeny of the N-methyl-D-aspartate (NMDA) receptor system and susceptibility to neurotoxicity. Toxicol Sci. 68:9-17.
Holtmaat A, Svoboda K. (2009) Experience-dependent structural synaptic plasticity in the mammalian brain. Nat Rev Neurosci. 10: 647-658.
Hwang JY, Kim YH, Ahn YH, Wie MB, Koh JY. (1999) N-Methyl-D-aspartate receptor blockade induces neuronal apoptosis in cortical culture. Exp Neurol. 159: 124-130.
Ikonomidou, C., Bosch, F., Miksa, M., Bittigau, P., Vockler, J., Dikranian, K., Tenkova, T. I., Stefovska, V., Turski, L., Olney, J. W. (1999). Blockade of NMDA receptors and apoptotic neurodegeneration in the developing brain. Science 283, 70–74.
Ikonomidou, C., Bittigau, P., Ishimaru, M. J., Wozniak, D. F., Koch, C., Genz, K., Price, M. T., Stefovska, V., Horster, F., Tenkova, T., Dikranian, K., and Olney, J. W. (2000) Ethanol-induced apoptotic neurodegeneration and fetal alcohol syndrome. Science 287: 1056–1060.
Iwasato T, Datwani A, Wolf AM, Nishiyama H, Taguchi Y, Tonegawa S., et al. (2000) Cortex-restricted disruption of NMDAR1 impairs neuronal patterns in the barrel cortex. Nature 406: 726–731.
Johnston MV, Ishida A, Ishida WN, Matsushita HB, Nishimura A, Tsuji M. (2009) Plasticity and injury in the developing brain. Brain Dev. 31:1-10.
Kang H, Schuman EM. (1996) A requirement for local protein synthesis in neurotrophin-induced hippocampal synaptic plasticity. Science 273:1402–1406.
Klintsova AY, Greenough WT. (1999) Synaptic plasticity in cortical systems. Curr Opin Neurobiol. 9: 203-208.
Korkut A, Varnali T. (2003) Quantitative structure activity relationship (QSAR) of competitive N-methyl-D-aspartate (NMDA) antagonists. Mol Phys 101: 3285-3291.
Kovalchuk Y, Holthoff K, and Konnerth A. (2004) Neurotrophin action on a rapid timescale. Curr Opin Neurobiol 14:558–563.
Kumari M, Ticku MK. (1998). Ethanol and regulation of the NMDA receptor subunits in fetal cortical neuron. J Neurochem: 70, 1467–1473.
Lee LJ, Iwasato T, Ithoara S, Erzurumlu RS. (2005). Exuberant thalamocortical axon arborization in cortex-specific NMDAR1 knockout mice. J Comp Neurol. 485: 280–292.
Lu Y, Christian K, Lu B. (2008) BDNF: a key regulator for protein synthesis dependent LTP and long-term memory? Neurobiol Learn Mem. 89: 312–323.
Makris SL, Raffaele K, Allen S, Bowers WJ, Hass U, Alleva E, Calamandrei G, Sheets L, Amcoff P, Delrue N, Crofton KM. (2009) A retrospective performance assessment of the developmental neurotoxicity study in support of OECD test guideline 426. Environ Health Perspect. 117:17-25.
Manabe T. (2009) LTP. Encyclopedia of neuroscience. M D. Binder, N. Hirokawa and U. Windhorst (Eds). Springer-Verlag GmbH Berlin Heidelberg. pp 2188-2190
Mattson MP. (2008) Glutamate and neurotrophic factors in neuronal plasticity and disease. Ann N Y Acad Sci. 1144: 97-112.
McAllister AK, Katz LC, Lo DC. (1996) Neurotrophin regulation of cortical dendritic growth requires activity. Neuron 17: 1057.
McAllistair AK. (2000) Cellular and molecular mechanisms of dendrite growth. Cereb Cortex 10: 963-973.
Migaud M, Charlesworth P, Dempster M, Webster LC, Watabe AM, Makhinson M, He Y, Ramsay MF, Morris RG, Morrison JH, O'Dell TJ, Grant SG. (1998) Enhanced long-term potentiation and impaired learning in mice with mutant postsynaptic density-95 protein. Nature 396: 433-439.
Miyamoto K, Nakanishi H, Moriguchi S, Fukuyama N, Eto K, Wakamiya J, Murao K, Arimura K, Osame M. (2001) Involvement of enhanced sensitivity of N-methyl-D-aspartate receptors in vulnerability of developing cortical neurons to methylmercury neurotoxicity. Brain Res. 901: 252-258.
Monteggia LM, Barrot M, Powell CM, Berton O, Galanis V, Gemelli T, Meuth S, Nagy A, Greene RW, Nestler EJ. (2004) Essential role of brain-derived neurotrophic factor in adult hippocampal function. Proc Natl Acad Sci USA 101: 10827-10832.
Nagappan G, Lu B. (2005) Activity-dependent modulation of the BDNF receptor TrkB: mechanisms and implications. Trends Neurosci. 28: 464-471.
OECD (1996) Guideline 422 on Combined Repeated Dose Toxicity Study with the Reproduction/Developmental Toxicity Screening Test.
OECD (2007) Guideline 426 on Developmental Neurotoxicity.
OECD (2011) Guideline 443 on Extended One-Generation Reproductive Toxicity Study.
OECD (2004) Series on testing and assessment number 20, Guidance document for neurotoxicity testing.
Ogura H, Aigner TG. (1993) MK-801 impairs recognition memory in rhesus monkeys: comparison with cholinergic drugs. J Pharmacol Exp Ther. 266: 60-64.
Patterson SL, Abel T, Deuel TA, Martin KC, Rose JC, and Kandel ER. (1996) Recombinant BDNF rescues deficits in basal synaptic transmission and hippocampal LTP in BDNF knockout mice. Neuron 16:1137–1145.
Poo MM. (2001) Neurotrophins as synaptic modulators. Nat Rev Neurosci. 2: 24–32.
Purpura DP. (1975) Dendritic differentiation in human cerebral cortex: normal and aberrant developmental patterns. Adv Neurol. 12: 91–134.
Rajan I, Witte S, Cline HT. (1999) NMDAR activity stabilizes presynaptic retinotectal axons and postsynaptic optic tectal cell dendrites in vivo. J Neurobiol. 38:357.
Rajan I, Cline HT. (1998) Glutamate receptor activity is required for normal development of tectal cell dendrites in vivo. J Neurosci. 18: 7836.
Redini-Del Negro C, Laroche S. (1993) Learning-induced increase in glutamate release in the dentate gyrus is blocked by the NMDA receptor antagonist AP5. Neurosci Res Commun. 13:157-165.
Rezvani AH. (2006) Involvement of the NMDA System in Learning and Memory. In: Levin ED, Buccafusco JJ, editors. Animal Models of Cognitive Impairment. Boca Raton (FL): CRC Press; Chapter 4. Available from: http://www.ncbi.nlm.nih.gov/books/NBK2532/
Riedel G, Platt B, Micheau J. (2003) Glutamate receptor function in learning and memory. Behav Brain Res. 140: 1-47.
Rivero Vaccari JC, Casey GP, Aleem S, Park WM, Corriveau RA. (2006) NMDA receptors promote survival in somatosensory relay nuclei by inhibiting Bax-dependent developmental cell death. Proc Natl Acad Sci USA. 103: 16971-16976.
Roberts TF, Tschida KA, Klein ME, Mooney R. (2010) Rapid spine stabilization and synaptic enhancement at the onset of behavioural learning. Nature 463: 948-952.
Rocha M, Sur M. (1995) Rapid acquisition of dendritic spines by visual thalamic neurons after blockade of N-methyl-D-aspartate receptors. Proc Natl Acad Sc. USA. 92: 8026.
Rusakov DA, Davies HA, Harrison E, Diana G, Richter-Levin G, Bliss TVP, Stewart MG. (1997) Ultrastructural synaptic correlates of spatial learning in rat hippocampus. Neuroscience 80: 69-77.
Sakimura K, Kutsuwada T, Ito I, Manabe T, Takayama C, Kushiya E, et al. (1995) Reduced hippocampal LTP and spatial learning in mice lacking NMDA receptor epsilon 1 subunit. Nature 373: 151–155.
Schmitt U, Tanimoto N, Seeliger M, Schaeffel F, Leube RE. (2009) Detection of behavioral alterations and learning deficits in mice lacking synaptophysin. Neuroscience 162: 234-243.
Sekino Y, Kojima N, Shirao T. (2007) Role of actin cytoskeleton in dendritic spine morphogenesis. Neurochem Int. 51: 92-104.
Shimizu E, Tang YP, Rampon C, Tsien JZ. (2000) NMDA receptor-dependent synaptic reinforcement as a crucial process for memory consolidation. Science 290: 1170–1174.
Shimshek DR, Jensen V, Celikel T, Geng Y, Schupp B, Bus T, et al. (2006) Forebrain-specific glutamate receptor B deletion impairs spatial memory but not hippocampal field long-term potentiation. J Neurosci. 26: 8428-8440.
Silva AJ, Paylor R, Wehner JM, Tonegawa S. (1992) Impaired spatial learning in alpha-calcium-calmodulin kinase II mutant mice. Science 257: 206-211.
Simon DK, Prusky GT, O’Leary DD, Constantine-Paton M (1992) N-methyl-d-aspartate receptor antagonists disrupt the formation of a mammalian neural map. Proc Natl Acad Sci USA 89: 10593-10597.
Soderling TR. (1999) Ta Ca-calmodulin-dependent protein cascade. Trends Biochem Sci. 24: 232-236.
Tang YP, Shimizu E, Dube GR, Rampon C, Kerchner GA, Zhuo M, Liu G, Tsien JZ. (1999) Genetic enhancement of learning and memory in mice. Nature 401: 63-69.
Tarpey PS, Smith R, Pleasance E, Whibley A, Edkins S, Hardy C, O’Meara S, Latimer C, Dicks E, Menzies A, et al. (2009) A systematic, large-scale resequencing screen of X-chromosome coding exons in mental retardation. Nat Genet. 41: 535-543.
Toscano CD, Guilarte TR. (2005) Lead neurotoxicity: From exposure to molecular effects. Brain Res Rev. 49: 529-554.
Tsien JZ, Huerta PT, Tonegawa S. (1996) The essential role of hippocampal CA1 NMDA receptor-dependent synaptic plasticity in spatial memory. Cell 87: 1327–1338.
Tyler WJ, Alonso M, Bramham CR, Pozzo-Miller LD. (2002) From acquisition to consolidation: on the role of brain-derived neurotrophic factor signaling in hippocampal-dependent learning. Learn Mem. 9: 224–237.
van der Staay FJ, Rutten K, Erb C, Blokland A. (2011) Effects of the cognition impairer MK-801 on learning and memory in mice and rats. Behav Brain Res. 220: 215-229.
Wayman GA, Lee YS, Tokomitsu H, Silva A, Soderling TR. (2008) Calmodulin-kinases: modulators of neuronal development and plasticity. Neuron 59: 914-931.
Wong EH, Kemp JA, Priestley T, Knight AR, Woodruff GN, Iversen LL. (1986) The anticonvulsant MK-801 is a potent N-methyl-D-aspartate antagonist. Proc Natl Acad Sci U S A. 83: 7104-7108.
Woolf NJ. (1998) A structural basis for memory storage in mammals. Prog Neurobiol. 55: 59-77.
Yang G, Pan F, Gan WB. (2009) Stably maintained dendritic spines are associated with lifelong memories. Nature 462: 920-924.
Yang J, Siao CJ, Nagappan G, Marinic T, Jing D, McGrath K. (2009) Neuronal release of proBDNF. Nat Neurosci. 12: 113-115.
Yoon WJ, Won SJ, Ryu BR, Gwag BJ. (2003) Blockade of ionotropic glutamate receptors produces neuronal apoptosis through the Bax- cytochrome C-caspase pathway: the causative role of Ca2+deficiency. J Neurochem. 85: 525-533.
Zambre VP, Hambarde VA, Petkar NN, Patela CN, Sawanta SD. (2015) Structural investigations by in silico modeling for designing NR2B subunit selective NMDA receptor antagonists. RSC Adv. 5: 23922-23940.